Enzyme class EC 3.4.4.-: Hydrolases > Acting on peptide bonds (peptidases) > Peptidyl peptide hydrolases

Members:

- EC 3.4.4.1: Transferred entry: 3.4.23.1 (pepsin A)
- EC 3.4.4.2: Transferred entry: 3.4.23.2 (pepsin B)
- EC 3.4.4.3: Transferred entry: 3.4.23.4 (chymosin)
- EC 3.4.4.4: Transferred entry: 3.4.21.4 (trypsin)
- EC 3.4.4.5: Transferred entry: 3.4.21.1 (chymotrypsin)
- EC 3.4.4.6: Transferred entry: 3.4.21.1 (chymotrypsin)
- EC 3.4.4.7: Transferred entry: 3.4.21.36 (pancreatic elastase) and 3.4.21.37 (leukocyte elastase)
- EC 3.4.4.8: Transferred entry: 3.4.21.9 (enteropeptidase)
- EC 3.4.4.9: Transferred entry: 3.4.14.1 (dipeptidyl-peptidase I)
- EC 3.4.4.10: Transferred entry: 3.4.22.2 (papain)
- EC 3.4.4.11: Transferred entry: 3.4.22.6 (chymopapain)
- EC 3.4.4.12: Transferred entry: 3.4.22.3 (ficain)
- EC 3.4.4.13: Transferred entry: 3.4.21.5 (thrombin)
- EC 3.4.4.14: Transferred entry: 3.4.21.7 (plasmin)
- EC 3.4.4.15: Transferred entry: 3.4.23.15 (renin)
- EC 3.4.4.16: Transferred entry: 3.4.21.62 (subtilisin), 3.4.21.63 (oryzin), 3.4.21.64 (peptidase K), 3.4.21.65 (thermomycolin), 3.4.21.66 (thermitase) and 3.4.21.67 (endopeptidase So)
- EC 3.4.4.17: Transferred entry: 3.4.21.103 (physarolisin), 3.4.23.20 (penicillopepsin), 3.4.23.21 (rhizopuspepsin), 3.4.23.22 (endothiapepsin), 3.4.23.23 (mucorpepsin), 3.4.23.24 (candidapepsin), 3.4.23.25 (saccharopepsin), 3.4.23.26 (rhodotorulapepsin), 3.4.23.28 (acrocylindropepsin), 3.4.23.29 (polyporopepsin) and 3.4.23.30 (pycnoporopepsin)
- EC 3.4.4.18: Transferred entry: 3.4.22.10 (streptopain)
- EC 3.4.4.19: Transferred entry: 3.4.24.3 (microbial collagenase)
- EC 3.4.4.20: Transferred entry: 3.4.22.8 (clostripain)
- EC 3.4.4.21: Transferred entry: 3.4.21.34 (plasma kallikrein)
- EC 3.4.4.22: Transferred entry: 3.4.23.3 (gastricsin)
- EC 3.4.4.23: Transferred entry: 3.4.23.5 (cathepsin D)
- EC 3.4.4.24: Transferred entry: 3.4.22.32 (stem bromelain) and 3.4.22.33 (fruit bromelain)
- EC 3.4.4.25: Deleted entry
